Organism: Corynebacteriaceae
Source: RegPrecise 3
Regulator type: Transcription factor
Regulation mode: repressor
Genomes: Corynebacterium efficiens YS-314 (34 genes); Corynebacterium glutamicum ATCC 13032 (47 genes); Corynebacterium diphtheriae NCTC 13129 (13 genes); Corynebacterium jeikeium K411 (25 genes); Corynebacterium urealyticum DSM 7109 (26 genes); Corynebacterium aurimucosum ATCC 700975 (28 genes); Corynebacterium amycolatum SK46 (20 genes); Corynebacterium kroppenstedtii DSM 44385 (16 genes)
Most common sites: TAGACAGCTTGGTCTA, TGAACAGCTTGGTCTA, CGTACTAAGCTGTCTA, TAGACCGCTTGGTCTG, CAGACCAAGCGGTCTA, CGAACCGGTTTGTCTA

Regulated gene orthologs, most conserved first:
- metY (O-acetylhomoserine sulfhydrylase (EC 2.5.1.49) / O-succinylhomoserine sulfhydrylase (EC 2.5.1.48)): 8 of 8 genomes (CE0679, cg0755, DIP0630, jk1694, cur_0423, cauri_0513, CORAM0001_0291, ckrop_1568)
- metX (Homoserine O-acetyltransferase (EC 2.3.1.31)): 8 of 8 genomes (CE0678, cg0754, DIP0623, jk1695, cur_0422, cauri_0512, CORAM0001_0290, ckrop_1569)
- metK (S-adenosylmethionine synthetase (EC 2.5.1.6)): 8 of 8 genomes (CE1723, cg1806, DIP1325, jk1016, cur_0975, cauri_1185, CORAM0001_0910, ckrop_0984)
- priA (Helicase PriA essential for oriC/DnaA-independent DNA replication): 8 of 8 genomes (CE1722, cg1805, DIP1324, jk1015, cur_0976, cauri_1186, CORAM0001_0911, ckrop_0983)
- metQ (Methionine ABC transporter substrate-binding protein): 8 of 8 genomes (CE0631, cg0737, DIP0610, jk1710, cur_0411, cauri_0499, CORAM0001_0284, ckrop_0331)
- metN (Methionine ABC transporter ATP-binding protein): 8 of 8 genomes (CE0630, cg0736, DIP0609, jk1711, cur_0410, cauri_0497, CORAM0001_0283, ckrop_0330)
- metI (Methionine ABC transporter permease protein): 8 of 8 genomes (CE0629, cg0735, DIP0608, jk1712, cur_0409, cauri_0496, CORAM0001_0282, ckrop_0329)
- cysK (Cysteine synthase (EC 2.5.1.47)): 8 of 8 genomes (CE2446, cg2833, DIP1890, jk0394, cur_1592, cauri_2144, CORAM0001_2226, ckrop_0419)
- cysE (Serine acetyltransferase (EC 2.3.1.30)): 8 of 8 genomes (CE2447, cg2834, DIP1891, jk0393, cur_1593, cauri_2145, CORAM0001_2227, ckrop_0418)
- cysJ (Ferredoxin--NADP reductase (EC 1.18.1.2)): 7 of 8 genomes (CE2645, cg3119, jk0242, cur_1758, cauri_0664, CORAM0001_1361, ckrop_1688)
- cysI (Ferredoxin--sulfite reductase, actinobacterial type (EC 1.8.7.1)): 6 of 8 genomes (CE2644, cg3118, jk0243, cur_1757, cauri_0665, CORAM0001_1359)
- cysZ (Sulfate transporter, CysZ-type): 6 of 8 genomes (CE2638, cg3112, jk0249, cur_1740, CORAM0001_1360, ckrop_1695)
- hom (Homoserine dehydrogenase (EC 1.1.1.3)): 6 of 8 genomes (CE1289, cg1337, jk1352, cur_0694, cauri_1049, ckrop_1290)
- thrB (Homoserine kinase (EC 2.7.1.39)): 6 of 8 genomes (CE1290, cg1338, jk1350, cur_0695, cauri_1050, ckrop_1289)
- metH (5-methyltetrahydrofolate-homocysteine methyltransferase (EC 2.1.1.13)): 5 of 8 genomes (CE1637, cg1701, DIP1259, CORAM0001_0986, ckrop_0919)
- CE2728 (Predicted permease protein): 5 of 8 genomes (CE2728, jk0156, cur_0176, CORAM0001_2013, ckrop_0159)
- cysH (Adenylyl-sulfate reductase [thioredoxin] (EC 1.8.4.10)): 5 of 8 genomes (CE2642, cg3116, jk0245, cur_1744, cauri_2335)
- cysD (Sulfate adenylyltransferase subunit 2 (EC 2.7.7.4)): 5 of 8 genomes (CE2641, cg3115, jk0246, cur_1743, cauri_2334)
- cysN (Sulfate adenylyltransferase subunit 1 (EC 2.7.7.4)): 5 of 8 genomes (CE2640, cg3114, jk0247, cur_1742, cauri_2333)
- metE (5-methyltetrahydropteroyltriglutamate-homocysteine methyltransferase (EC 2.1.1.14)): 4 of 8 genomes (CE1209, cg1290, jk0234, cur_1766)
- cg2679 (Conserved hypothetical protein): 4 of 8 genomes (CE2335, cg2679, cur_0252, cauri_2044)
- cg2678 (Predicted ABC transporter, substrate-binding protein): 4 of 8 genomes (CE2334, cg2678, cur_0251, cauri_2043)
- cg2677 (Predicted ABC transporter, permease protein 1): 4 of 8 genomes (CE2333, cg2677, cur_0250, cauri_2042)
- cg2676 (Predicted ABC transporter, permease protein 2): 4 of 8 genomes (CE2332, cg2676, cur_0249, cauri_2041)
- cg2675 (Predicted ABC transporter, ATP-binding protein): 4 of 8 genomes (CE2331, cg2675, cur_0248, cauri_2040)
- cysY (Sirohydrochlorin cobaltochelatase (EC 4.99.1.3)): 4 of 8 genomes (CE2639, cg3113, jk0248, cur_1741)
- mcbR (Methionine biosynthesis transcriptional regulator McbR, TetR family): 4 of 8 genomes (CE2788, cg3253, DIP2274, cauri_2422)
- metB (Cystathionine gamma-synthase (EC 2.5.1.48)): 4 of 8 genomes (CE2343, cg2687, jk0055, cauri_2045)
- cg2674 (Conserved hypothetical protein): 3 of 8 genomes (CE2330, cg2674, cauri_2039)
- cysX (Ferredoxin-like protein involved in electron transfer): 3 of 8 genomes (CE2643, cg3117, jk0244)
- cg1739 (GMP synthase-Glutamine amidotransferase domain (EC 6.3.5.2)): 3 of 8 genomes (cg1739, jk0976, CORAM0001_0958)
- gltT (Predicted sodium:dicarboxylate symporter): 3 of 8 genomes (cg2810, cauri_0959, ckrop_1960)
- cysR (Sulphur metabolism transcriptional regulator CysR, ROK family): 3 of 8 genomes (cg0156, DIP0123, cauri_0079)
- metF (5,10-methylenetetrahydrofolate reductase (EC 1.5.1.20)): 3 of 8 genomes (jk0737, cur_1218, cauri_0019)
- cg3132 (Conserved hypothetical protein): 2 of 8 genomes (CE2654, cg3132)
- fixB (Electron transfer flavoprotein, beta subunit): 2 of 8 genomes (CE1328, cg1386)
- fixA (Electron transfer flavoprotein, alpha subunit): 2 of 8 genomes (CE1329, cg1387)
- iscS (Cysteine desulfurase (EC 2.8.1.7)): 2 of 8 genomes (CE1330, cg1388)
- ssuR (Sulphonate sulphur utilization transcriptional regulator SsuR, ROK family): 2 of 8 genomes (cg0012, CORAM0001_0385)
- ssuI (Predicted flavin reductase): 2 of 8 genomes (cg1147, CORAM0001_0383)
- ssuD (Alkanesulfonate monooxygenase): 2 of 8 genomes (cg1376, CORAM0001_0384)
- seuA (coenzyme F420-dependent N5,N10-methylene tetrahydromethanopterin reductase and related flavin-dependent oxidoreductase): 2 of 8 genomes (cg1151, CORAM0001_0382)
- cg3372 (Hypothetical protein): 1 of 8 genomes (cg3372)
- ssuC (Sulfonate ABC transporter, permease protein): 1 of 8 genomes (cg1377)
- ssuB (Sulfonate ABC transporter, ATP-binding protein): 1 of 8 genomes (cg1379)
- ssuA (Sulfonate ABC transporter, substrate-binding protein): 1 of 8 genomes (cg1380)
- seuB (Flavine mononucleotide dependent monooxygenase, subunit B): 1 of 8 genomes (cg1152)
- seuC (Flavine mononucleotide dependent monooxygenase, subunit C): 1 of 8 genomes (cg1153)
- thrC (Threonine synthase (EC 4.2.3.1)): 1 of 8 genomes (jk1351)

Regulog: McbR - Corynebacteriaceae
Biological process: Methionine biosynthesis
Effector: S-adenosylmethionine; S-adenosylhomocysteine
Regulator family: TetR
